Utilization of nitrogen sources other than amino acids

Organism: Bacillus subtilis 168
Source: SubtiWiki functional category

Parent categories: Metabolism > Amino acid/ nitrogen metabolism

Sub-categories: Utilization of amino sugars; Utilization of proteins; Utilization of nitrate/ nitrite; Utilization of urea; Utilization of peptides

Genes and their functions:
- nasA (BSU_03330): nitrate uptake
   product: nitrate transporter
   localization: cell membrane (according to UniProt)
- nasB (BSU_03320): utilization of nitrate
   product: nitrate reductase (electron transfer subunit)
   cofactors: FAD [PMID 11289299]
- nasC (BSU_03310): utilization of nitrate
   product: nitrate reductase (catalytic subunit)
   cofactors: MoCo  [PMID 11289299]; Fe-S cluster  [PMID 11289299]
- nasD (BSU_03300): utilization of nitrite as nitrogen source
   product: assimilatory nitrite reductase (subunit)
   EC: 1.7.1.4
   reaction: 2 H2O + 3 NADP+ + NH4+ => 5 H+ + 3 NADPH + nitrite (according to UniProt); 2 H2O + 3 NAD+ + NH4+ => 5 H+ + 3 NADH + nitrite (according to UniProt)
   cofactors: Fe-S cluster [PMID 11289299]; FAD [PMID 11289299]
- nasE (BSU_03290): utilization of nitrite as nitrogen source
   product: assimilatory nitrite reductase (subunit)
   EC: 1.7.1.4
   reaction: 2 H2O + 3 NADP+ + NH4+ => 5 H+ + 3 NADPH + nitrite (according to UniProt); 2 H2O + 3 NAD+ + NH4+ => 5 H+ + 3 NADH + nitrite (according to UniProt)
   cofactors: NAD [PMID 11289299]; FeS cluster [PMID 29292548]
   localization: cytoplasm (according to Swiss-Prot)
- nasF (BSU_03280): nitrate respiration
   product: uroporphyrinogen methyltransferase
   EC: 2.1.1.107
   reaction: 2 S-adenosyl-L-methionine + uroporphyrinogen III => H+ + precorrin-2 + 2 S-adenosyl-L-homocysteine (according to UniProt)
- ureA (BSU_36660): utilization of urea as alternative nitrogen source
   product: urease (gamma subunit)
   EC: 3.5.1.5
   reaction: 2 H+ + H2O + urea => CO2 + 2 NH4+ (according to UniProt)
   localization: cytoplasm (according to Swiss-Prot)
- ureB (BSU_36650): utilization of urea as alternative nitrogen source
   product: urease (beta subunit)
   EC: 3.5.1.5
   reaction: 2 H+ + H2O + urea => CO2 + 2 NH4+ (according to UniProt)
   localization: cytoplasm (according to Swiss-Prot)
- ureC (BSU_36640): utilization of urea as alternative nitrogen source
   product: urease (alpha subunit)
   EC: 3.5.1.5
   reaction: 2 H+ + H2O + urea => CO2 + 2 NH4+ (according to UniProt)
   cofactors: nickel
   localization: cytoplasm (according to Swiss-Prot)
- frlB (BSU_32610): metabolism of aminoacylated fructose
   product: fructoselysine-6-P-glycosidase
   modification: phosphorylated on Arg-48 [PMID 22517742]
   localization: membrane associated [PMID 18763711]
- frlD (BSU_32570): metabolism of sugar amines
   product: fructosamine kinase
- frlM (BSU_32580): uptake of sugar amines
   product: fructosevaline ABC transporter (permease)
   localization: cell membrane [PMID 10092453]
- frlN (BSU_32590): uptake of sugar amines
   product: fructosevaline ABC transporter (permease)
   localization: cell membrane [PMID 10092453]
- frlO (BSU_32600): uptake of sugar amines
   product: fructosevaline ABC transporter (binding protein)
   reaction: binding of fructosevaline [PMID 41165420]
   localization: membrane associated (via frlM-frlN) [PMID 10092453, 18763711]
- frlP (BSU_32550): uptake of sugar amines
   product: fructosevaline ABC transporter (ATP-binding protein)
   reaction: ATP hydrolysis [PMID 41165420]
   modification: phosphorylated on Ser-3 [PMID 20509597]
   localization: membrane associated (via frlM-frlN) [PMID 10092453, 18763711]
- frlR (BSU_32560): regulation of utilization of sugar amines
   product: transcriptional regulator (GntR family)
   effectors: fructosevaline or a derived metabolite act as molecular inducer [PMID 41165420]
- gamA (BSU_02360): glucosamine utilization
   product: glucosamine-6-phosphate deaminase
   reaction: α-D-glucosamine 6-phosphate + H2O => β-D-fructose 6-phosphate + NH4+ (according to UniProt)
   kinetics: K(M): 3.0 mM [PMID 14343123]
- gamP (BSU_02350): glucosamine uptake and phosphorylation
   product: glucosamine-specific PTS, EIICBA
   EC: 2.7.1.69
   reaction: protein EIIA Npi-phospho-L-histidine + protein EIIB => protein EIIA + protein EIIB Npi-phospho-L-histidine/cysteine (according to UniProt)
   localization: membrane [PMID 18763711]
- gamR (BSU_02370): regulation of glucosamine utilization
   product: transcriptional regulator (GntR family)
   effectors: glucosamine-6-phosphate acts as molecular inducer that prevents GamR from binding to its operator sites in the promoter regions of the gamA-gamP and gamR-ybgB operons [PMID 24673833]
- murP (BSU_01680): N-acetyl muramic acid uptake and phosphorylation
   product: N-acetyl muramic acid PTS permease, EIIBC component
   EC: 2.7.1.69
   reaction: transport and concomitant phosphorylation of N-acetyl muramic acid
- murQ (BSU_01700): cell wall turnover
   product: N-acetyl-muramic acid-6P etherase
   reaction: H2O + N-acetyl-D-muramate 6-phosphate => (R)-lactate + N-acetyl-D-glucosamine 6-phosphate (according to UniProt)
   modification: phosphorylation on Ser-2 [PMID 17218307]
- murR (BSU_01690): regulation of muramic acid utilization
   product: transcriptional repressor
- nagA (BSU_35010): N-acetylglucosamine utilization
   product: N-acetylglucosamine-6-phosphate deacetylase
   EC: 3.5.1.25
   reaction: H2O + N-acetyl-D-glucosamine 6-phosphate => acetate + D-glucosamine 6-phosphate (according to UniProt)
   kinetics: K(M): 1.4 mM [PMID 14343123]
- nagB (BSU_35020): N-acetylglucosamine utilization
   product: glucosamine-6-phosphate deaminase
   reaction: α-D-glucosamine 6-phosphate + H2O => β-D-fructose 6-phosphate + NH4+ (according to UniProt)
- nagP (BSU_07700): N-acetylglucosamine uptake and phosphorylation
   product: N-acetylglucosamine-specific PTS, EIICB
   EC: 2.7.1.69
   localization: cell membrane [PMID 18763711]
- nagR (BSU_35030): regulator of the nagA-nagB-nagR operon
   product: transcriptional regulator (GntR family)
   reaction: transcription repression of nagP and of the putative nagA-nagB-nagR operon in the absence of N-acetylglycosamine [PMID 24673833, 20047956, 21602348], weak repression of yflG [PMID 16207374]
   effectors: N-acetylglucosamine-6-phosphate and glucosamine-6-phosphate act as the molecular inducers [PMID 25564531, 21602348, 20047956]
   kinetics: K(D) for N-acetylglucosamine-6-phosphate: 1 mM [PMID 20047956]
- appB (BSU_11390): uptake of oligopeptides
   product: oligopeptide ABC transporter (permease)
   localization: cell membrane [PMID 10092453]
- appC (BSU_11400): uptake of oligopeptides
   product: oligopeptide ABC transporter (permease)
   localization: cell membrane [PMID 10092453, 18763711]
- appD (BSU_11360): uptake of oligopeptides
   product: oligopeptide ABC transporter (ATP-binding protein))
   localization: attached to the cell membrane (via appB-appC) [PMID 10092453]
- appF (BSU_11370): uptake of oligopeptides
   product: oligopeptide ABC transporter (ATP-binding protein)
   localization: attached to the cell membrane (via appB-appC) [PMID 10092453]
- dppA (BSU_12920): degradation of cell wall peptides
   product: D-alanyl-aminopeptidase
   modification: phosphorylated on ser/ thr/ tyr [PMID 16493705]
- dppB (BSU_12930): uptake of dipeptides
   product: dipeptide ABC transporter (permease)
   localization: cell membrane [PMID 10092453]
- dppC (BSU_12940): uptake of dipeptides
   product: dipeptide ABC transporter (permease)
   localization: cell membrane [PMID 10092453]
- dppD (BSU_12950): uptake of dipeptides
   product: dipeptide ABC transporter (ATP-binding protein)
   localization: attached to the cell membrane (via dppB-dppC) [PMID 10092453]
- dppE (BSU_12960): uptake of dipeptides
   product: dipeptide ABC transporter (dipeptide-binding protein)
   localization: attached to the cell membrane (via dppB-dppC) [PMID 10092453, 18763711]
- dtpT (BSU_03670): uptake of di- and tripeptides
   product: peptide transporter
   localization: cell membrane (according to UniProt)
- oppA (BSU_11430): initiation of sporulation, competence development
   product: oligopeptide ABC transporter (binding protein)
   reaction: required for the uptake of quorum sensing peptides such as phrH [PMID 21908671]
   modification: phosphorylation on (Tyr-301 OR Tyr-303) AND Thr-470 [PMID 17218307]
   localization: attached to the cell membrane (via oppB-oppC) [PMID 10092453]; at the outer side of the cell: extracellular (signal peptide) [PMID 18957862],  lipid modification as retention signal [PMID 18763711]
- oppB (BSU_11440): initiation of sporulation, competence development
   product: oligopeptide ABC transporter (permease)
   reaction: required for the uptake of quorum sensing peptides such as phrH [PMID 21908671]
   localization: cell membrane [PMID 10092453, 18763711]
- oppC (BSU_11450): initiation of sporulation, competence development
   product: oligopeptide ABC transporter (permease)
   reaction: required for the uptake of quorum sensing peptides such as phrH [PMID 21908671]
   localization: cell membrane [PMID 10092453]
- oppD (BSU_11460): initiation of sporulation, competence development
   product: oligopeptide ABC transporter (ATP-binding protein)
   reaction: required for the uptake of quorum sensing peptides such as phrH [PMID 21908671]
   localization: attached to the cell membrane (via oppB-oppC) [PMID 10092453]
- oppF (BSU_11470): initiation of sporulation, competence development
   product: oligopeptide ABC transporter (ATP-binding protein)
   reaction: required for the uptake of quorum sensing peptides such as phrH [PMID 21908671]
   localization: attached to the cell membrane (via oppB-oppC) [PMID 10092453]
- papA (BSU_24460): degradation of proline-containing peptides
   product: Xaa-Pro amino-peptidase
   EC: 3.4.11.9
   localization: cytoplasm (according to Swiss-Prot)
- papB (BSU_13860): degradation of proline-containing peptides
   product: Xaa-Pro amino-peptidase
   EC: 3.4.11.9
- pepT (BSU_38920): peptide degradation
   product: peptidase T (tripeptidase)
   reaction: Release of the N-terminal residue from a tripeptide (according to UniProt)
   localization: cytoplasm (according to Swiss-Prot)
- ykfD (BSU_13000): uptake of dipeptides
   product: dipeptide ABC transporter (permease)
   localization: attached to the cell membrane (via dppB-dppC) [PMID 10092453]
- ytjP (BSU_29980): unknown
   reaction: cleavage of dipeptides (based on similarity) [PMID 39454956]
- aprE (BSU_10300): protein degradation
   product: extracellular alkaline serine protease (subtilisin E)
   reaction: Hydrolysis of proteins with broad specificity for peptide bonds, and a preference for a large uncharged residue in P1. Hydrolyzes peptide amides(according to UniProt)
   localization: secreted (according to Swiss-Prot),  extracellular (signal peptide) [PMID 18957862]
- aprX (BSU_17260): protein degradation
   product: intracellular alkaline serine protease
- bpr (BSU_15300): protein degradation
   product: bacillopeptidase F
   localization: secreted (according to Swiss-Prot), extracellular (signal peptide) [PMID 18957862]
- epr (BSU_38400): protein degradation
   product: minor extracellular serine protease
   localization: extracellular (signal peptide) [PMID 18957862]
- ispA (BSU_13190): protein degradation
   product: intracellular serine protease
   localization: cytoplasm (according to Swiss-Prot)
- mpr (BSU_02240): protein degradation
   product: extracellular metalloprotease
   localization: extracellular (signal peptide) [PMID 18957862]
- nprB (BSU_11100): protection of B. subtilis biofilms against competitors
   product: extracellular neutral protease B
   localization: secreted (according to Swiss-Prot)
- nprE (BSU_14700): degradation of proteins
   product: extracellular neutral protease B
   reaction: Similar, but not identical, to that of thermolysin (according to UniProt)
   localization: extracellular (signal peptide) [PMID 18957862]
- vpr (BSU_38090): protein degradation
   product: minor extracellular serine protease
   localization: extracellular (signal peptide) [PMID 18957862]; forms enzymatically active fibrils outside the cell [PMID 37980359]
